Organism: Homo sapiens
Source: DisGeNet, disease

Members (2):
- AGPAT2, BSCL2

Category: Congenital Generalized Lipodystrophy Type 1